Automatic matches of the figure's words to Homo sapiens gene names (unchecked): ALOX15, ADORA3, PLTP, TNFRSF6B, FCGR2A, S100A9, S100A8, FPR1, SOD2, CXCL5, CCL5, CD14, FCER1A, THBS1, CCL18, MRC1, CD52, MT2A, AIF1, ISG15, GPR183, C1QTNF1, ETS2, CD24, IL7R, MYC, ATP1B1, ISG20, NCF1, ALOX15B

Caption: Dexamethasone (Dex) and monphosphoryl lipid A (MPLA) treatment leads to changes in the expression of genes involved in biological processes associated with immune response regulation. (A) Ingenuity pathway analysis network interaction analysis of differentially expressed genes in Dex-modulated and MPLA-activated dendritic cells shows that genes modulated by Dex and MPLA are involved in the control of T-cell activation, cell movement, and metabolism. (B) Network interaction analysis of genes from Cluster 6 (see Figure ), modulated synergically by dexamethasone and MPLA.
Paper: Dexamethasone and Monophosphoryl Lipid A Induce a Distinctive Profile on Monocyte-Derived Dendritic Cells through Transcriptional Modulation of Genes Associated With Essential Processes of the Immune Response. Paulina A. García-González, et al. Front Immunol. 2017;8:1350. PMC5660598, F4
Pathway figure: Dexamethasone (Dex) and monphosphoryl lipid A (MPLA) treatment leads to changes in the expression of genes involved in biological processes associated with immune response regulation
